DHRS2 (Homo sapiens): relations recorded in Comparative Toxicogenomics Database
Gene-to-gene relations here were derived automatically, often by joining two papers through a shared chemical. They need not mean that one gene acts on the other.

DHRS2 controls consumption of 1-phenyl-1,2-propanedione [PMID 16685466]; ketone [PMID 16685466].
DHRS2 has its expression controlled by ESR1 [PMID 18310284]; ESR2 [PMID 18310284]; NOG [PMID 27188386]; PPARG [PMID 35734227]; TGFB1 [PMID 30165855].
DHRS2 has its state changed by AQP7 [PMID 11972053, 32406909]; AQP9 [PMID 11972053, 19341753, 32406909]; AS3MT [PMID 28537708, 32406909]; CTSL [PMID 23968587, 32406909]; GSTO1 [PMID 16930657, 32406909]; PNP [PMID 12928150, 19248796, 32406909]; SLCO1B1 [PMID 16479312, 32406909].
DHRS2 is affected by (-)-demecolcine [PMID 23649840]; 1-fluoro-2,4-dinitrobenzene [PMID 23999411]; 17beta-estradiol [PMID 16474171, 19619570, 21185374, 30165855, 31614463, 36828454]; 2,3,7,8-tetrachlorodibenzodioxine [PMID 16704738, 19619570]; 4-(ethoxymethylene)-2-phenyloxazol-5-one [PMID 23999411]; 8-Br-cAMP [PMID 22079614]; Arsenic Trioxide [PMID 26705709]; BKM120 [PMID 36139627]; Copper [PMID 20971185, 24690739]; Enterolactone [PMID 19167446]; FR900359 [PMID 37730182]; MeIQx [PMID 20816883]; N(alpha)-methyl-L-tryptophan [PMID 31054353]; N-Nitrosopyrrolidine [PMID 32234424]; N-nitrosodiethylamine [PMID 21527772]; O-methyleugenol [PMID 32234424]; PhIP [PMID 20816883]; Resveratrol [PMID 19167446]; S-(1,2-dichlorovinyl)-L-cysteine [PMID 35811015]; Vincristine [PMID 23649840]; Zinc deficiency [PMID 16870260]; aflatoxin B1 [PMID 20106945, 22100608, 30157460, 32234424]; aldehyde [PMID 25014914]; all-trans-retinoic acid [PMID 21934132]; amiodarone [PMID 19774075].
DHRS2 is affected by aristolochic acid A [PMID 33212167]; arsenite(3-) [PMID 23487506, 32406909]; belinostat [PMID 19606018, 27188386]; benzo[a]pyrene [PMID 20106945, 30157460, 30453624, 32234424, 33278487]; birabresib [PMID 35486664]; bisphenol A [PMID 16474171, 30903817, 36828454]; butanal [PMID 26079696]; calcitriol [PMID 21592394]; cisplatin [PMID 19561079, 27392435]; copper(II) oxide [PMID 22077320]; copper(II) sulfate [PMID 19549813]; coumestrol [PMID 18310284, 19167446]; crocidolite asbestos [PMID 18687144]; cyclosporin A [PMID 20106945, 21163907, 25562108, 27989131]; cylindrospermopsin [PMID 24921660]; decabromodiphenyl ether [PMID 24834073]; dimethylarsinous acid [PMID 23487506]; disulfiram [PMID 24690739]; dorsomorphin [PMID 27188386]; entinostat [PMID 26272509, 27188386]; ethyl methanesulfonate [PMID 23649840]; formaldehyde [PMID 23649840]; genistein [PMID 16474171]; hydrogen peroxide [PMID 20044591]; lipopolysaccharide [PMID 35811015].
DHRS2 is affected by methyl methanesulfonate [PMID 23649840]; p-chloromercuribenzoic acid [PMID 26272509, 27188386]; paracetamol [PMID 22230336, 25704631, 29067470]; pentanal [PMID 26079696]; phenylmercury acetate [PMID 26272509, 27188386]; polychlorobiphenyl [PMID 16474171]; propanal [PMID 26079696]; pterostilbene [PMID 24936659]; raloxifene hydrochloride [PMID 21185374]; rotenone [PMID 29955902]; senecionine [PMID 26100227]; silicon dioxide [PMID 23806026]; sodium arsenite [PMID 17879257, 21281968, 25879800, 29301061]; sotorasib [PMID 36139627]; tanespimycin [PMID 31370342]; temozolomide [PMID 31758290]; testosterone [PMID 21592394]; trametinib [PMID 36139627]; trichostatin A [PMID 19606018, 24935251]; tunicamycin [PMID 29453283]; urethane [PMID 28818685]; valproic acid [PMID 23179753, 24383497, 24935251, 25979313, 26272509, 27188386 and 2 more]; zearalenone [PMID 36828454]; zinc dichloride [PMID 16870260].
DHRS2 is in a complex with G3BP1.